# Short chain dehydrogenase/reductase family 9C member 7 (gene SDR9C7, UniProt A4IFM3, BMDBP01282)

Organism: Bos taurus
Type: enzyme
EC: 1.1.1.-
General function: Lipid transport and metabolism
Specific function: Displays weak conversion of all-trans-retinal to all-trans-retinol in the presence of NADH. Has apparently no steroid dehydrogenase activity (By similarity).

## Associated metabolites
NADP